OptFlux repository model iCyn731: Transport, Outer Membrane
Organism: an organism that the file does not name
1 reaction.
The model file names no subsystems; reactions are grouped by the subsystem or pathway that their identifiers have in BiGG, VMH, KEGG or MetaCyc, so a group may be only a fragment of its pathway.

1. Nitrogen transport via diffusion (extracellular to periplasm)
   N2 [extracellular] ⇌ N2 [periplasm]